Caption: Schematic representation of molecules involved in the IL-3 signaling pathways that lead to mcl-1 gene transcription through the SIE and CRE-2 elements (see text for details).
Paper: Interleukin-3 Stimulation of mcl-1 Gene Transcription Involves Activation of the PU.1 Transcription Factor through a p38 Mitogen-Activated Protein Kinase-Dependent Pathway. Ju-Ming Wang, et al. Mol Cell Biol. 2003 Mar;23(6):1896-1909. PMC149468, F10
Pathway figure: Molecules involved in the IL-3 signaling pathways that lead to mcl-1 gene transcription through the SIE and CRE-2 elements (see text for details)
